iCN900: PEP-dependent transporter
Organism: Clostridioides difficile 630
17 reactions and 82 genes.

reaction | equation | compartment | EC | gene rule | PMID
MANpts: D-mannose transport via PEP:Pyr PTS | D-Mannose [extracellular space] + Phosphoenolpyruvate [cytosol] => D-Mannose 6-phosphate [cytosol] + Pyruvate [cytosol] | several | - | (CD630_30150 and CD630_30140 and CD630_30130) or (CD630_25660 and CD630_25670 and CD630_25680) or (CD630_32780 and CD630_32790 and CD630_32770 and CD630_32760) or (CD630_10740 and CD630_10760 and CD630_10770 and CD630_10780) or (CD630_04910 and CD630_04920 and CD630_04930 and CD630_04940) or (CD630_02860 and CD630_02870 and CD630_02880 and CD630_02890) or (CD630_02840 and CD630_02850) | -
GLCADpts | Alpha D-glucose [extracellular space] + Phosphoenolpyruvate [cytosol] => Alpha-D-glucose 6 phosphate [cytosol] + Pyruvate [cytosol] | several | - | (CD630_25120 and CD630_25100) or (ptsG-A [CD630_26660] and ptsG-BC [CD630_26670]) or (CD630_30270 and CD630_30300) or (CD630_30580 and CD630_30610) or (CD630_31010 and CD630_31030) | -
MAN6Gpts | H2O [cytosol] + 2(alpha-D-Mannosyl-6-phosphate)-D-glycerate [extracellular space] + Phosphoenolpyruvate [cytosol] => 3 H+ [cytosol] + 2(alpha-D-Mannosyl-6-phosphate)-D-glycerate [cytosol] + Phosphate [cytosol] + Pyruvate [cytosol] | several | - | - | -
CELLBpts_2 | Cellobiose [extracellular space] + 2 H+ [cytosol] + Phosphoenolpyruvate [cytosol] => Cellobiose 6 phosphate C12H21O14P [cytosol] + Pyruvate [cytosol] | several | - | (CD630_01350 and CD630_01360 and CD630_01370) or (CD630_08630 and CD630_08620 and CD630_08610) or (celC [CD630_28800] and celB [CD630_28830] and celA [CD630_28840]) or (CD630_30800 and CD630_30490 and CD630_30480) or (CD630_30800 and CD630_30810 and CD630_30820) | -
SUCpts: Sucrose transport via PEP:Pyr PTS | Phosphoenolpyruvate [cytosol] + Sucrose [extracellular space] => Pyruvate [cytosol] + Sucrose 6-phosphate [cytosol] | several | - | CD630_04690 | -
MNLpts: Mannitol transport via PEP:Pyr PTS | D-Mannitol [extracellular space] + Phosphoenolpyruvate [cytosol] => D-Mannitol 1-phosphate [cytosol] + Pyruvate [cytosol] | several | - | mtlF [CD630_23320] and mtlA [CD630_23340] | -
DACHpts | Diacetylchitobiose [extracellular space] + Phosphoenolpyruvate [cytosol] => Diacetylchitobiose-6-phosphate [cytosol] + Pyruvate [cytosol] | several | - | CD630_34450 and CD630_34440 and CD630_34430 | -
FRUpts: D-fructose transport via PEP:Pyr PTS | D-Fructose [extracellular space] + Phosphoenolpyruvate [cytosol] => D-Fructose 1-phosphate [cytosol] + Pyruvate [cytosol] | several | - | CD630_31340 or (CD630_02060 and CD630_02070 and CD630_02080) or (CD630_32780 and CD630_32790 and CD630_32770 and CD630_32760) or (CD630_10740 and CD630_10760 and CD630_10770 and CD630_10780) or (CD630_04910 and CD630_04920 and CD630_04930 and CD630_04940) or (CD630_02860 and CD630_02870 and CD630_02880 and CD630_02890) or (CD630_02840 and CD630_02850) or (CD630_36290 and CD630_36300) | -
TGTpts | Phosphoenolpyruvate [cytosol] + Tagatose [extracellular space] => Pyruvate [cytosol] + D-Tagatose 6-phosphate [cytosol] | several | - | tagABC [CD630_30750] | -
SBTpts: D-sorbitol transport via PEP:Pyr PTS | Phosphoenolpyruvate [cytosol] + D-Sorbitol [extracellular space] => Pyruvate [cytosol] + D-Sorbitol 6-phosphate [cytosol] | several | - | (srlA [CD630_07640] and srlEa [CD630_07650] and srlB [CD630_07670]) or (CD630_24140 and srlEa [CD630_07650] and srlB [CD630_07670] and srlEb [CD630_07660]) | -
GLCpts: D-glucose transport via PEP:Pyr PTS | D-Glucose [extracellular space] + Phosphoenolpyruvate [cytosol] => D-Glucose 6-phosphate [cytosol] + Pyruvate [cytosol] | several | - | bglF [CD630_03880] or CD630_31270 or bglF4 [CD630_31250] or bglF2 [CD630_30970] or (CD630_30300 and CD630_30270) | -
FUCpts | L-fuculose [extracellular space] + Phosphoenolpyruvate [cytosol] => L-Fuculose 1-phosphate [cytosol] + Pyruvate [cytosol] | several | - | - | -
FRUpts2: Fructose transport via PEP:Pyr PTS (f6p generating) | D-Fructose [extracellular space] + Phosphoenolpyruvate [cytosol] => D-Fructose 6-phosphate [cytosol] + Pyruvate [cytosol] | several | - | CD630_31340 or (CD630_02060 and CD630_02070 and CD630_02080) or (CD630_32780 and CD630_32790 and CD630_32770 and CD630_32760) or (CD630_10740 and CD630_10760 and CD630_10770 and CD630_10780) or (CD630_04910 and CD630_04920 and CD630_04930 and CD630_04940) or (CD630_02860 and CD630_02870 and CD630_02880 and CD630_02890) or (CD630_02840 and CD630_02850 and fruABC [CD630_22690]) or (CD630_36290 and CD630_36300) | -
UACCpts | H2O [cytosol] + Phosphoenolpyruvate [cytosol] + UDP-N-acetyl-3-O-(1-carboxyvinyl)-D-glucosamine [extracellular space] => 3 H+ [cytosol] + Phosphate [cytosol] + Pyruvate [cytosol] + UDP-N-acetyl-3-O-(1-carboxyvinyl)-D-glucosamine [cytosol] | several | - | - | -
GALTpts: Galactitol transport via PEP:Pyr PTS | Galactitol [extracellular space] + Phosphoenolpyruvate [cytosol] => Galactitol 1-phosphate [cytosol] + Pyruvate [cytosol] | several | - | (CD630_00430 and CD630_00420 and CD630_00410) or (CD630_10830 and CD630_22800 and CD630_22820) or (CD630_23270 and CD630_23260 and CD630_23250) | -
MALTpts: Maltose transport via PEP:Pyr PTS | Maltose [extracellular space] + Phosphoenolpyruvate [cytosol] => Maltose 6'-phosphate [cytosol] + Pyruvate [cytosol] | several | - | CD630_30300 and CD630_30270 | -
TREpts: Trehalose transport via PEP:Pyr PTS | Phosphoenolpyruvate [cytosol] + Trehalose [extracellular space] => Pyruvate [cytosol] + Alpha,alpha'-Trehalose 6-phosphate [cytosol] | several | 2.7.1.69 | CD630_13360 and CD630_30890 | -

Genes: CD630_30150, CD630_30140, CD630_30130, CD630_25660, CD630_25670, CD630_25680, CD630_32780, CD630_32790, CD630_32770, CD630_32760, CD630_10740, CD630_10760, CD630_10770, CD630_10780, CD630_04910, CD630_04920, CD630_04930, CD630_04940, CD630_02860, CD630_02870, CD630_02880, CD630_02890, CD630_02840, CD630_02850, CD630_25120, CD630_25100, ptsG-A, ptsG-BC, CD630_30270, CD630_30300, CD630_30580, CD630_30610, CD630_31010, CD630_31030, CD630_01350, CD630_01360, CD630_01370, CD630_08630, CD630_08620, CD630_08610, celC, celB, celA, CD630_30800, CD630_30490, CD630_30480, CD630_30810, CD630_30820, CD630_04690, mtlF, mtlA, CD630_34450, CD630_34440, CD630_34430, CD630_31340, CD630_02060, CD630_02070, CD630_02080, CD630_36290, CD630_36300, tagABC, srlA, srlEa, srlB, CD630_24140, srlEb, bglF, CD630_31270, bglF4, bglF2, fruABC, CD630_00430, CD630_00420, CD630_00410, CD630_10830, CD630_22800, CD630_22820, CD630_23270, CD630_23260, CD630_23250, CD630_13360, CD630_30890